# adenylyl-sulfate reductase (glutathione)
KEGG ortholog K05907
Symbol: APR
EC: 1.8.4.9

Reactions catalysed
* AMP + Sulfite + Glutathione disulfide <=> Adenylyl sulfate + 2 Glutathione (R05717)

Pathways
* Sulfur metabolism (map00920)
* Metabolic pathways (map01100)
* Microbial metabolism in diverse environments (map01120)
* Sulfur cycle (map01320)

Modules
* Assimilatory sulfate reduction, plants, sulfate => H2S (M00987)

Functional classification
* Enzymes > 1. Oxidoreductases > 1.8  Acting on a sulfur group of donors > 1.8.4  With a disulfide as acceptor > 1.8.4.9  adenylyl-sulfate reductase (glutathione)

Genes in model organisms
* Arabidopsis thaliana (thale cress): APR2, APR1, APR3
* Oryza sativa japonica (Japanese rice): APR-like1

Cross-references
* GO: 0033741

References
* Gutierrez-Marcos JF et al. Three members of a novel small gene-family from Arabidopsis thaliana able to complement functionally an Escherichia coli mutant defective in PAPS reductase activity encode proteins with a thioredoxin-like domain and "APS reductase" activity. Proc Natl Acad Sci U S A 93:13377-82 (1996) PMID:8917599
* Setya A et al. Sulfate reduction in higher plants: molecular evidence for a novel 5'-adenylylsulfate reductase. Proc Natl Acad Sci U S A 93:13383-8 (1996) PMID:8917600
